CTP:3-deoxy-D-manno-octulosonate cytidylyltransferase
KEGG reaction R03351

Equation
CTP + 3-Deoxy-D-manno-octulosonate <=> Diphosphate + CMP-3-deoxy-D-manno-octulosonate

Compounds
* Diphosphate (C00013, H4P2O7)
* CTP (C00063, C9H16N3O14P3)
* 3-Deoxy-D-manno-octulosonate (C01187, C8H14O8)
* CMP-3-deoxy-D-manno-octulosonate (C04121, C17H26N3O15P)

Substrate-product pairs
* 3-Deoxy-D-manno-octulosonate / CMP-3-deoxy-D-manno-octulosonate (RC00910)

Pathways
* Biosynthesis of various nucleotide sugars (map00541)
* Metabolic pathways (map01100)
* Biosynthesis of nucleotide sugars (map01250)

Modules
* CMP-KDO biosynthesis, ribulose-5P => CMP-KDO (M00063)

Enzymes
* 3-deoxy-manno-octulosonate cytidylyltransferase (EC 2.7.7.38)

Orthologs
* 3-deoxy-manno-octulosonate cytidylyltransferase (CMP-KDO synthetase) (kdsB, K00979): Arabidopsis CKS; E. coli kdsB

Comment
* KdsB

Cross-references
* RHEA: 23451
